Ortholog: adenylylsulfate kinase
KEGG ortholog K00860
Symbol: cysC
EC: 2.7.1.25

## Reactions catalysed
- ATP + Adenylyl sulfate <=> ADP + 3'-Phosphoadenylyl sulfate (R00509)
- ATP + Adenylyl selenate <=> ADP + 3'-Phosphoadenylyl selenate (R04928)

## Pathways
- Purine metabolism (map00230)
- Sulfur metabolism (map00920)
- Metabolic pathways (map01100)
- Microbial metabolism in diverse environments (map01120)
- Sulfur cycle (map01320)

## Modules
- Assimilatory sulfate reduction, sulfate => H2S (M00176)

## Functional classification
- Enzymes > 2. Transferases > 2.7  Transferring phosphorus-containing groups > 2.7.1  Phosphotransferases with an alcohol group as acceptor > 2.7.1.25  adenylyl-sulfate kinase

## Genes in model organisms
- Saccharomyces cerevisiae (budding yeast): MET14
- Arabidopsis thaliana (thale cress): APK, APK3, AKN2, APK4
- Escherichia coli K-12 MG1655: cysC
- Bacillus subtilis subsp. subtilis 168: yisZ, cysC
- Schizosaccharomyces pombe (fission yeast): met14
- Oryza sativa japonica (Japanese rice): 4343681, 4350977, 9272308
- Pseudomonas aeruginosa PAO1: cysC
- Synechocystis sp. PCC 6803: cysC

## Cross-references
- COG: COG0529
- GO: 0004020

## References
- Leyh TS et al. The DNA sequence of the sulfate activation locus from Escherichia coli K-12. J Biol Chem 267:10405-10 (1992) PMID:1316900
